# Protoheme IX farnesyltransferase (gene CTAB, UniProt Q0BPU7, HMDBP13648); also called Heme B farnesyltransferase, Heme O synthase

Organism: Granulibacter bethesdensis CGDNIH1
EC: 2.5.1.141
Specific function: Converts heme B (protoheme IX) to heme O by substitution of the vinyl group on carbon 2 of heme B porphyrin ring with a hydroxyethyl farnesyl side group.
Domains: UbiA (PF01040)

## Associated metabolites
Hydroxyethyl

## Pathways
Biosynthesis of cofactors (map01240); Biosynthesis of secondary metabolites (map01110); heme O biosynthesis; Oxidative phosphorylation (map00190); Porphyrin and chlorophyll metabolism (map00860)

## Gene Ontology
Biological process: heme O biosynthetic process
Cellular component: integral to membrane; plasma membrane
Molecular function: protoheme IX farnesyltransferase activity

## References
PMID 17827295